Reaction: NADH + H+ + 2-Oxo-4-aminobutyrate <-> NAD+ + 4-Amino-2-hydroxybutanoate (SABIO-RK)

Geobacillus stearothermophilus: L-lactate dehydrogenase (EC 1.1.1.27), ldh (P00344). Source: Improved specificity toward substrates with positively charged side chains by site-directed mutagenesis of the L-lactate dehydrogenase of Bacillus stearothermophilus (PMID 7703235).
  NADH + H+ + 2-Oxo-4-aminobutyrate => 4-Amino-2-hydroxybutanoate + NAD+; recombinant; pH 6, 25 °C; kcat/Km(4-Amino-2-hydroxybutanoate) 7.9 M^-1 s^-1, Km(4-Amino-2-hydroxybutanoate) 0.038 ± 0.005 M, concentration(NADH) 0.0002 M, kcat 0.3 ± 0.03 s^-1, concentration(2-Oxo-4-aminobutyrate) 0.0076 to 0.19 M
  H+ + 2-Oxo-4-aminobutyrate + NADH => NAD+ + 4-Amino-2-hydroxybutanoate; kcat 1.5 ± 0.03 s^-1, concentration(2-Oxo-4-aminobutyrate) 0.002 to 0.05 M, concentration(NADH) 0.0002 M, Km(4-Amino-2-hydroxybutanoate) 0.01 ± 0.0004 M, kcat/Km(4-Amino-2-hydroxybutanoate) 150 M^-1 s^-1
  2-Oxo-4-aminobutyrate + NADH + H+ => NAD+ + 4-Amino-2-hydroxybutanoate; concentration(2-Oxo-4-aminobutyrate) 0.0038 to 0.095 M, Km(4-Amino-2-hydroxybutanoate) 0.019 ± 0.0012 M, concentration(NADH) 0.0002 M, kcat 0.6 ± 0.02 s^-1, kcat/Km(4-Amino-2-hydroxybutanoate) 32 M^-1 s^-1